# KMT5B
Type: protein
Organism: Homo sapiens
Identifier: Q4FZB7
Protein name: Histone-lysine N-methyltransferase KMT5B

Curated causal relations that act on it:
- FRG1 (Protein FRG1) down-regulates the activity of KMT5B by binding.
  Evidence (PMID 23720823; Mus musculus, C2C12 cell): Here we show that, when over-expressed, FRG1 binds and interferes with the activity of the histone methyltransferase Suv4-20h1 both in mammals and Drosophila. Accordingly, FRG1 over-expression or Suv4-20h1 knockdown inhibits myogenesis.